A drug

Properties:
Formula: C8H19N5. HCl
Exact mass: 221.1407
Mol weight: 221.73

Efficacy:
Antidiabetic

Class:
Antidiabetic agent
DG01685  Insulin sensitizer
DG01684  Biguanide antidiabetic
DG02044  Hypoglycemic agent
DG01684  Biguanide antidiabetic

The drug described above: Etoformin hydrochloride (USAN)
KEGG drug D04103

Classification:
Drug groups > Antidiabetic agent > DG01685  Insulin sensitizer > DG01684  Biguanide antidiabetic
Drug groups > Antidiabetic agent > DG02044  Hypoglycemic agent > DG01684  Biguanide antidiabetic

Comment:
Biganides

Cross-references:
CAS: 53597-26-5
PubChem: 47206055
LigandBox: D04103
J-GLOBAL: J244.891B
